# WIZ zinc finger
Class: protein
Family: Zinc finger TFs
Genes: human WIZ; mouse Wiz; rat Wiz

Ligands:
- BMS-986470 (binding; pEC50 14.0; human; Degrader)
- dWIZ-1 (binding; human; molecular glue degrader; PMID 38963839)